# Solute carrier family 7 member 1 (gene SLC7A1, UniProt Q27IK9, BMDBP01633)

Organism: Bos taurus
Type: enzyme
General function: Amino acid transport and metabolism

## Associated metabolites
L-Arginine